Organism: Homo sapiens
Source: iPTMnet

Substrates (phosphorylation sites) (1):
- H1-1 (H1.1 linker histone, cluster member): S183 (SIGNOR); PMID 20551309

Enzyme: ELOC (elongin C)
